A glycan

## Properties
* Composition: (Col)2 (Gal)1 (Glc)1 (GlcNAc)1 (*)2

## Classification
* O-antigens > Escherichia
* O-antigens > Salmonella

The glycan described above: Escherichia coli O111 O-antigen
KEGG glycan G12952
Also called: Salmonella enterica O35 O-antigen; (Col)2 (Gal)1 (Glc)1 (GlcNAc)1 (*)2

## Comment
* Col stands for colitose, 3,6-dideoxy-L-xylo-hexose.
* NM

## Cross-references
* GlyTouCan: G38677MM
* JCGGDB: JCGG-STR018431

## References
* Kenne L et al. Structural studies of the O-antigens from Salmonella greenside and Salmonella adelaide. Carbohydr Res 111:289-96 (1983) PMID:6339053
* Edstrom RD and Heath EC. The biosynthesis of cell wall lipopolysaccharide in Escherichia coli. VII. Studies on the structure of the O-antigenic polysaccharide. J Biol Chem 242:4125-33 (1967) PMID:4863044
* Gupta RK et al. Comparative immunogenicity of conjugates composed of Escherichia coli O111 O-specific polysaccharide, prepared by treatment with acetic acid or hydrazine, bound to tetanus toxoid by two synthetic schemes. Infect Immun 63:2805-10 (1995) PMID:7542631
* Wang L et al. Sequencing of Escherichia coli O111 O-antigen gene cluster and identification of O111-specific genes. J Clin Microbiol 36:3182-7 (1998) PMID:9774562
* Kenyon JJ et al. The genetics and structure of the O-specific polysaccharide of Yersinia pseudotuberculosis serotype O:10 and its relationship with Escherichia coli O111  and Salmonella enterica O35. Glycobiology 21:1131-9 (2011) PMID:21321053
